2-hydroxyglutarate
Type: small molecule
Organism: Homo sapiens
Identifier: CHEBI:132941

Targets:
- 2-hydroxyglutarate (small molecule) down-regulates the activity of FOXP3 by chemical inhibition (indirect). PMID 33114536